Notch3: innate immunity interactions
Curated in InnateDB. Organism: Mus musculus.

- Notch3 physically interacts with Chuk (physical interaction). coimmunoprecipitation, T cell, thymocyte, PMID 16498412
- Notch3 physically interacts with Map3k14 (physical interaction). coimmunoprecipitation, T cell, thymocyte, PMID 16498412